MNXR109813: S-adenosyl-L-methionine:3'-demethylstaurosporine O-methyltransferase

Reaction: S-adenosyl-L-homocysteine (MNXM1102167) + H(+) (MNXM1) + staurosporine (MNXM4828) = S-adenosyl-L-methionine (MNXM1363767) + 3'-demethylstaurosporine (MNXM3831)
Mass and charge balanced.
EC numbers: 2.1.1.139 (3'-demethylstaurosporine O-methyltransferase)

The same reaction in each source database:
- KEGG R05757 (S-adenosyl-L-methionine:3'-demethylstaurosporine O-methyltransferase): S-Adenosyl-L-methionine + 3'-Demethylstaurosporine <=> S-Adenosyl-L-homocysteine + Staurosporine
- MetaCyc 2.1.1.139-RXN: S-adenosyl-L-methionine + 3'-O-demethyl-staurosporine => staurosporine + S-adenosyl-L-homocysteine + H+
- Rhea 11696: 3'-demethylstaurosporine + S-adenosyl-L-methionine = staurosporine + S-adenosyl-L-homocysteine + H(+)
- ModelSEED rxn04010 (S-adenosyl-L-methionine:3'-demethylstaurosporine O-methyltransferase; 3'-demethoxy-3'-hydroxystaurosporine O-methyltransferase; 3'-demethylstaurosporine O-methyltransferase; R05757; staurosporine synthase): S-Adenosyl-L-methionine + 3'-Demethylstaurosporine = S-Adenosyl-homocysteine + H+ + Staurosporine
